N-glycan metabolism in Oryza sativa subsp. japonica (Rice)

Class: Glycan metabolism

Member: Glucosidase 2 subunit beta, gene Os01g0276800, UniProt Q5NBP9
  Location: Endoplasmic reticulum
  Function: Regulatory subunit of glucosidase II. May be required for defense response elicited by pathogen-associated molecular patterns (PAMPs) (By similarity).
Member: Probable glucan 1,3-alpha-glucosidase, gene Os03g0216600, UniProt B9F676, EC 3.2.1.207
  N(4)-(alpha-D-Glc-(1->3)-alpha-D-Man-(1->2)-alpha-D-Man-(1->2)-alpha-D-Man-(1->3)-[alpha-D-Man-(1->2)-alpha-D-Man-(1->3)-[alpha-D-Man-(1->2)-alpha-D-Man-(1->6)]-alpha-D-Man-(1->6)]-beta-D-Man-(1->4)-beta-D-GlcNAc-(1->4)-beta-D-GlcNAc)-L-asparaginyl-[protein] + H2O = N(4)-(alpha-D-Man-(1->2)-alpha-D-Man-(1->2)-alpha-D-Man-(1->3)-[alpha-D-Man-(1->2)-alpha-D-Man-(1->3)-[alpha-D-Man-(1->2)-alpha-D-Man-(1->6)]-alpha-D-Man-(1->6)]-beta-D-Man-(1->4)-beta-D-GlcNAc-(1->4)-beta-D-GlcNAc)-L-asparaginyl-[protein] (N-glucan mannose isomer 9A1,2,3B1,2,3) + beta-D-glucose [RHEA:56000]
  N(4)-(alpha-D-Glc-(1->3)-alpha-D-Glc-(1->3)-alpha-D-Man-(1->2)-alpha-D-Man-(1->2)-alpha-D-Man-(1->3)-[alpha-D-Man-(1->2)-alpha-D-Man-(1->3)-[alpha-D-Man-(1->2)-alpha-D-Man-(1->6)]-alpha-D-Man-(1->6)]-beta-D-Man-(1->4)-beta-D-GlcNAc-(1->4)-beta-D-GlcNAc)-L-asparaginyl-[protein] + H2O = N(4)-(alpha-D-Glc-(1->3)-alpha-D-Man-(1->2)-alpha-D-Man-(1->2)-alpha-D-Man-(1->3)-[alpha-D-Man-(1->2)-alpha-D-Man-(1->3)-[alpha-D-Man-(1->2)-alpha-D-Man-(1->6)]-alpha-D-Man-(1->6)]-beta-D-Man-(1->4)-beta-D-GlcNAc-(1->4)-beta-D-GlcNAc)-L-asparaginyl-[protein] + beta-D-glucose [RHEA:55996]
  Location: Endoplasmic reticulum
